il-10 anti-inflammatory signaling pathway

Organism: Homo sapiens
Source: BioCarta (as imported by the Pathway Interaction Database) il10pathway

Outcomes:
- inflammatory response: activated by: IL-1 (IL1A)
- inflammatory response: activated by: IL-6 (IL6)
- inflammatory response: activated by: TNF-alpha

Steps (the source gives no order; links and order are inferred where one step's product is used by another):

Step 1. Complex assembly
Reaction: IL-10 (IL10) [extracellular region] + IL-10R/JAK1 -> IL-10/IL-10R/JAK1
Where:
  IL-10R/JAK1 = complex of JAK1, interleukin 10 receptor beta (IL10RB), interleukin 10 receptor alpha (IL10RA)
  IL-10/IL-10R/JAK1 = complex of IL-10 (IL10), JAK1, interleukin 10 receptor beta (IL10RB), interleukin 10 receptor alpha (IL10RA)
Next: step 2

Step 2.
Reaction: ASK1 (MAP3K5) -> ASK1 (MAP3K5) {active}
Enzyme or catalyst: IL-10/IL-10R/JAK1
Next: step 3

Step 3.
Reaction: MEK6 (MAP2K6) -> MEK6 (MAP2K6) {active}
Enzyme or catalyst: ASK1 (MAP3K5) {active}
Next: step 4

Step 4.
Reaction: p38 (MAPK14) -> p38 (MAPK14) {active}
Location: cytoplasm
Enzyme or catalyst: MEK6 (MAP2K6) {active}
Next: step 5

Step 5. Transport
Reaction: p38 (MAPK14) {active} [cytoplasm] -> p38 (MAPK14) {active} [nucleus]
Next: step 6

Step 6. Gene expression
Product: HO-1 (HMOX1)
Activated by: p38 (MAPK14) {active} [nucleus]
Next: step 7

Step 7.
Reaction: heme -> biliverdin ixalpha
Enzyme or catalyst: HO-1 (HMOX1)
Next: step 8

Step 8.
Reaction: biliverdin ixalpha -> bilirubin
Enzyme or catalyst: BLVRA
Where:
  BLVRA = any of nadph-specific fmn reductase (BLVRB), Biliverdin reductase A (BLVRA)
Next: step 9, step 10, step 11

Step 9. Gene expression
Product: IL-1 (IL1A)
Location: extracellular region
Inhibitors (-): co2 | bilirubin
Next: inflammatory response

Step 10. Gene expression
Product: TNF-alpha
Location: extracellular region
Inhibitors (-): bilirubin | co2
Next: inflammatory response

Step 11. Gene expression
Product: IL-6 (IL6)
Location: extracellular region
Inhibitors (-): co2 | bilirubin
Next: inflammatory response

Members (13): BLVRA, BLVRB, HMOX1, IL10, IL10RA, IL10RB, IL1A, IL6, JAK1, MAP2K6, MAP3K5, MAPK14, TNF